linoleate biosynthesis I (plants) (MetaCyc pathway)

6 reactions in ModelSEED biochemistry, ordered through shared intermediates.

1. H+ + cis-octadec-9-enoyl-coa + Lipids <=> CoA + Oleoyl-groups
  RXN-9670.c, rxn25761
2. O2 + Donor-H2 + Oleoyl-groups <=> 2 H2O + Acceptor + Linoleoyl-groups
  RXN-9669.c, rxn25758; EC 1.14.19.6
3. H+ + Linoleoyl-CoA + RH <=> CoA + Linoleoyl-groups
  unnamed reaction, rxn43233
4. H+ + RH + cis-octadec-9-enoyl-coa <=> CoA + Oleoyl-groups
  unnamed reaction, rxn48292
5. O2 + 2 H+ + Oleoyl-groups + 2 Reduced-ferredoxins <=> 2 H2O + Linoleoyl-groups + 2 Oxidized-ferredoxins
  unnamed reaction, rxn42460
6. O2 + 2 H+ + 2 FERROCYTOCHROME-B5 + Oleoyl-groups <=> 2 H2O + 2 FERRICYTOCHROME-B5 + Linoleoyl-groups
  unnamed reaction, rxn43617

Classes: Linoleate Biosynthesis; Unsaturated Fatty Acid Biosynthesis; Fatty Acid Biosynthesis; Fatty Acid and Lipid Biosynthesis